D-cycloserine inhibition of pyridoxal 5'-phosphate

Organisms with evidence: not recorded in this copy
Source: MetaCyc
The source copy stores no step order; order and directions below are inferred from shared metabolites.

Steps:
1. PLP-D-cycloserine isoxazole + H+ <=> PLP-D-cycloserine ketimine (RXN-22546; spontaneous)
2. PLP-D-cycloserine ketimine <=> PLP-D-cycloserine aldimine + H+ (RXN-22545; spontaneous)
3. PLP-D-cycloserine aldimine <=> PLP-D-cycloserine isoxazolidinone (RXN-22547; spontaneous)
4. PLP-D-cycloserine isoxazolidinone + H2O => [(2R)-3-(aminooxy)-propan-2-yl]-amino-PLP (RXN-22548; spontaneous)
5. [(2R)-3-(aminooxy)-propan-2-yl]-amino-PLP + H+ => [(2R)-2-aminopropan-3-yl]-amino-PLP (RXN-22549; spontaneous)
6. PLP-D-cycloserine aldimine + a [protein]-L-lysine + H+ <=> D-cycloserine + a [protein]-(PLP-imine)-L-lysine (RXN-22544; spontaneous)
   follows step 2
7. pyridoxal 5'-phosphate + a [protein]-L-lysine => a [protein]-(PLP-imine)-L-lysine + H2O + H+ (RXN-22543)
   no enzyme is linked to this step in the database

Identifier: PWY-8300
Synonyms: D-cycloserine inhibition of PLP
Pathway class: Metabolite Inactivation
Expected taxonomic range: Eukaryota; Bacteria; Archaea
